Reaction: UTP (MNXM1101474) + GDP (MNXM1103285) = UDP (MNXM1102128) + GTP (MNXM1103553)
Mass and charge balanced.
Compounds:
- UTP (MNXM1101474; chebi:46398), C9H11N2O15P3, charge -4, SMILES O=C1C=CN([C@@H]2O[C@H](COP(=O)([O-])OP(=O)([O-])OP(=O)([O-])[O-])[C@@H](O)[C@H]2O)C(=O)N1
- GDP (MNXM1103285; chebi:58189), C10H12N5O11P2, charge -3, SMILES NC1=NC2=C(N=CN2[C@@H]2O[C@H](COP(=O)([O-])OP(=O)([O-])[O-])[C@@H](O)[C@H]2O)C(=O)N1
- UDP (MNXM1102128; chebi:58223), C9H11N2O12P2, charge -3, SMILES O=C1C=CN([C@@H]2O[C@H](COP(=O)([O-])OP(=O)([O-])[O-])[C@@H](O)[C@H]2O)C(=O)N1
- GTP (MNXM1103553; chebi:37565), C10H12N5O14P3, charge -4, SMILES NC1=NC2=C(N=CN2[C@@H]2O[C@H](COP(=O)([O-])OP(=O)([O-])OP(=O)([O-])[O-])[C@@H](O)[C@H]2O)C(=O)N1

The same reaction in each source database:
- Rhea: GTP + UDP = UTP + GDP
- SABIO-RK: GDP + UTP = UDP + GTP

Names: nucleoside-diphosphate kinase
EC numbers: 2.7.4.6 (nucleoside-diphosphate kinase)
Source identifiers: Rhea 79863, SABIO-RK 13458
MetaNetX MNXR132059
